Pathway figure: Interaction of calcineurin with substrates and targeting proteins
Paper: Interaction of calcineurin with substrates and targeting proteins. Huiming Li, et al. Trends Cell Biol. ;21(2):91-103. PMC3244350, F7

Caption: Cartoon representations of the signaling pathways discussed in this review. (a) The calcineurin-NFAT pathway in T cells. Ligand binding to the T cell receptor triggers an initial cytoplasmic Ca2+ signal via phospholipase Cγ, inositol 1,4,5-trisphosphate (IP3), and release of Ca2+ from ER stores; and a sustained Ca2+ signal via the ER Ca2+ sensor STIM1 and plasma membrane ORAI1 calcium release-activated calcium (CRAC) channels. The channels providing a sustained or repetitive calcium signal can be different in other types of cells. Elevated cytoplasmic Ca2+ activates calmodulin and calcineurin, and calcineurin dephosphorylates the transcription factor NFAT, causing NFAT to translocate into the nucleus and initiate gene transcription. (b) The calcineurin-Crz1 pathway in yeast. When yeast grow under conditions of physiological stress, Ca2+ is released into the cytoplasm from the vacuole or other sources, and calcineurin is activated. The transcription factor Crz1 is dephosphorylated, translocates into the nucleus, and activates genes involved in the stress response. (c) Background K+ conductance in neurons. In response to elevated cytoplasmic Ca2+, calcineurin dephosphorylates the 2PK channel TRESK, resulting in increased plasma membrane K+ conductance, and lowering neuronal excitability or firing rate. The cartoon depicts only one of the two TRESK monomers that form the channel. (d) Crosstalk between calcium signaling and MAP kinase signaling. In response to calcium signals, calcineurin dephosphorylates the scaffold protein KSR2 at phosphoserine residues including a 14-3-3 protein target site. KSR2 translocates to the plasma membrane and facilitates the activation of ERK by scaffolding Raf-MEK-ERK signaling complexes. (e) Long-term depression (LTD) in hippocampal neurons. AKAP79 positions calcineurin at the postsynaptic density through an association with other scaffold proteins such as PSD-95 and SAP-97. Calcineurin, thus positioned, responds to NMDA receptor activation and the resulting Ca2+ influx by dephosphorylating Ser845 of GluR1 and triggering the internalization of AMPA receptors from the postsynaptic membrane. (f) Negative and positive regulation of calcineurin by RCAN1. The expression of RCAN1 is induced by calcineurin-NFAT signaling, and unphosphorylated RCAN functions in a feedback loop to inhibit calcineurin. Phosphorylation by the kinases GSK3 (glycogen synthase kinase 3) or TAK1 (TGF-β activated kinase 1) converts RCAN1 into a facilitator of calcineurin signaling. GSK3 phosphorylates RCAN1 at Ser108 after priming phosphorylation by a MAP kinase at Ser 112. TAK1 phosphorylates RCAN1 at Ser94 and Ser136. Calcineurin dephosphorylates the GSK3 target site, presumably damping the action of the kinase and the phosphorylated RCAN1 (i). Calcineurin is not known to dephosphorylate the TAK1 target sites, but activated calcineurin dephosphorylates and inhibits the TAK1/TAB1/TAB2 kinase complex, thereby opposing its action on RCAN1 (ii).
